Organism: Datura stramonium (Jimsonweed) (Common thornapple)

Sub-pathway: S-adenosylmethioninamine from S-adenosyl-L-methionine
Step 1 of 1: S-adenosylmethionine decarboxylase proenzyme, gene SAMDC, UniProt Q96555, EC 4.1.1.50
  S-adenosyl-L-methionine + H(+) = S-adenosyl 3-(methylsulfanyl)propylamine + CO2 [RHEA:15981]
  Cofactors: pyruvate

Pathway: S-adenosylmethioninamine biosynthesis (amine and polyamine biosynthesis) in Datura stramonium (Jimsonweed) (Common thornapple).
